# High-throughput cluster 40
Organism: Saccharomyces cerevisiae S288C
Source: YHTP2008, clusters from affinity purification and mass spectrometry

Subunits:
- GBP2
- HPR1
- HRB1
- MFT1
- RLR1
- SUB2
- TEX1
- THP2
- YRA1

Related known complex: THO complex; transcription export complex (TREX); heterogeneous nuclear ribonucleoprotein complex; Cdc73/Paf1 complex; HPR1 complex